Category: Gait, Hysterical
Organism: Homo sapiens
Source: DisGeNet, disease

Members (3):
- L1CAM, SOD1, TTC19